Sweroside: unveiling broad therapeutic potential—from mechanistic insights to clinical potential
Sweroside: unveiling broad therapeutic potential—from mechanistic insights to clinical potential. Liu Peng, et al. Front Pharmacol. 2025;16(NA). PMC12339515, F1

Biosynthetic pathway of Sweroside
